GOLT1A (Homo sapiens): relations recorded in Comparative Toxicogenomics Database
Gene-to-gene relations here were derived automatically, often by joining two papers through a shared chemical. They need not mean that one gene acts on the other.

GOLT1A has its expression controlled by TGFB1 [PMID 30165855].
GOLT1A is affected by 17beta-estradiol [PMID 25321415, 30165855]; Diallyl sulfide [PMID 36758788]; N(alpha)-methyl-L-tryptophan [PMID 31054353]; aflatoxin B1 [PMID 27153756]; aristolochic acid A [PMID 33212167]; arsenite(3-) [PMID 23974009]; azathioprine [PMID 22623647]; benzo[a]pyrene [PMID 20106945, 21632981, 27901495]; bisphenol A [PMID 30903817]; copper(II) sulfate [PMID 19549813]; cyclosporin A [PMID 20106945, 21632981, 25562108]; diallyl disulfide [PMID 36758788]; paracetamol [PMID 29067470]; quercetin [PMID 21632981]; silicon dioxide [PMID 25895662]; tris(2-butoxyethyl) phosphate [PMID 29024780]; zoledronic acid [PMID 24714768].